Zc3h10: innate immunity interactions
Curated in InnateDB. Organism: Mus musculus.

Complex of 291 interactors (physical association; G3bp1 rna, Mug1 rna, Sepsecs rna, Kif24 rna, Rtn3 rna, Tmem210 rna, Bpifb5 rna, Bcas1 rna, Mamld1 rna, 4933411K16Rik rna, Mfge8 rna, Tead3 rna, Cope rna, P4htm rna, Dnttip1 rna, Rab11fip2 rna, Dnajc10 rna, Src rna, Fbxo28 rna, Fstl4 rna, Mrpl15 rna, Zc3h10 rna, Mob3b rna, Mt4 rna, Bdkrb1 rna, Hmox1 rna, 6030452D12Rik rna, Ubr3 rna, Ikbke rna, Ctnna1 rna, Dcaf7 rna, Kndc1 rna, Camk1g rna, Dcaf5 rna, Hira rna, Ranbp2 rna, Kpnb1 rna, Mink1 rna, BC025446 rna, 1700019G17Rik rna, Ddx17 rna, Taar9 rna, Pgf rna, Mapk8ip2 rna, Rps2 rna, Slc25a4 rna, Chid1 rna, Slc25a1 rna, Pycrl rna, Tmprss3 rna, Gm6460 rna, Draxin rna, Tnxb rna, Fus rna, Rangap1 rna, Stk17b rna, Gtpbp6 rna, Fgfr4 rna, Miox rna, 2310061C15Rik rna, Tnrc6c rna, Nlrc5 rna, Epn1 rna, Dlst rna, Neu1 rna, Asb13 rna, Rere rna, Luc7l2 rna, Srsf1 rna, Ccnc rna, Ebf4 rna, Chd4 rna, Mknk2 rna, Hadh rna, Scarf2 rna, 2310036O22Rik rna, Acsf2 rna, Cxcr4 rna, Ddi2 rna, Mtch2 rna, Zfp692 rna, Ifngr2 rna, March6 rna, Rundc3a rna, Snhg3 rna, Kpna2 rna, Sox15 rna, BC005537 rna, Hdac10 rna, Pcsk7 rna, Npm3 rna, Pfkl rna, Gabarap rna, Serpina10 rna, Ddx51 rna, Sdk2 rna, Csnk1g2 rna, Pi4ka rna, Rnf115 rna, Sumo3 rna, Gnpat rna, Masp2 rna, Tbrg4 rna, Vamp2 rna, Sdf2l1 rna, Alg9 rna, Cth rna, Parvg rna, Tssk5 rna, Sh3rf1 rna, Zranb2 rna, Sec24c rna, Recql5 rna, Psmd6 rna, Parl rna, Rsl24d1 rna, Rnf5 rna, Mdn1 rna, Rab4b rna, Rexo1 rna, Thumpd3 rna, Atp13a2 rna, Pou2af1 rna, Timm23 rna, Chd3 rna, Tmbim6 rna, Ifrd2 rna, Srsf5 rna, Gnas rna, Smg5 rna, Hnrnpab rna, Mal rna, Pex19 rna, Srpr rna, Rnf4 rna, Olfr1163 rna, Traf2 rna, Bap1 rna, Aspa rna, Shisa5 rna, Acaca rna, Ddx50 rna, Olfr684 rna, Rbx1 rna, Coq6 rna, Dtnb rna, Eif4g1 rna, Morc2a rna, Opn5 rna, Anapc2 rna, Lrrc33 rna, Rabggtb rna, Pdia6 rna, Tcf3 rna, Glt8d1 rna, Wdr61 rna, Inhbb rna, Adnp2 rna, Ilf3 rna, Ubp1 rna, Ranbp3 rna, R3hdm1 rna, Mcm7 rna, Xrn2 rna, Hiat1 rna, Mcm4 rna, Pa2g4 rna, P2rx4 rna, Dand5 rna, Slc29a1 rna, Elovl1 rna, Ccna2 rna, Rbm38 rna, Dtymk rna, Appbp2 rna, ORF61 rna, Mef2d rna, Mkrn1 rna, Tkt rna, Ddx49 rna, Dgkz rna, Amy1 rna, Nat10 rna, Ankzf1 rna, Cabin1 rna, Ptp4a2 rna, Lactb2 rna, Pml rna, Imp3 rna, Polr2d rna, Bst2 rna, Emd rna, 2010204K13Rik rna, D4Wsu53e rna, Lrrc71 rna, Rcl1 rna, Arhgap23 rna, Ahcy rna, Bhlhe40 rna, Cyb5r1 rna, Bag3 rna, Ivns1abp rna, Lphn1 rna, Ak2 rna, Spcs3 rna, Tug1 rna, Nedd8 rna, B4galt1 rna, Pitpnm2 rna, 2410001C21Rik rna, Actc1 rna, Rasal1 rna, Rnf123 rna, TDPOZ1 rna, 1300001I01Rik rna, Xrcc6bp1 rna, Rer1 rna, Cyb5b rna, Pcnp rna, Stmn1 rna, Nup62 rna, Gna11 rna, Ncapd2 rna, Dpp7 rna, Vipas39 rna, Arfgap1 rna, Cd72 rna, Mll2 rna, Klhdc2 rna, Mll3 rna, Rmnd1 rna, 2810008D09Rik rna, Wdr77 rna, Slc35c2 rna, Tlk2 rna, Pdcd6 rna, Irf3 rna, Rgl2 rna, Rrnad1 rna, Clk1 rna, BC005624 rna, Zcchc17 rna, Fermt3 rna, Dync1li1 rna, Ing4 rna, Ace rna, Mettl22 rna, Tef rna, Dnaja3 rna, Pafah1b3 rna, Pdcd11 rna, Atp2a1 rna, Sall1 rna, Ctsa rna, Atg4d rna, Rbm6 rna, Slc25a12 rna, Psmb7 rna, Dctn2 rna, Ino80 rna, Chtop rna, Fbxl3 rna, Bmi1 rna, Csnk1d rna, Arl1 rna, Clcn4-2 rna, Tuba3a rna, Oxct1 rna, Trim25 rna, Tbc1d23 rna, Pnp rna, Mbtd1 rna, Trim11 rna, Akt3 rna, Kif1c rna, Prpsap1 rna, Smap2 rna, Larp1 rna, Olfr456 rna, Supt4h1 rna, Spata2 rna, Uhrf1bp1l rna, Sae1 rna). rna immunoprecipitation, B cell, spleen, PMID 23553835